Mvk, mevalonate kinase (Rattus norvegicus)

Lipid-related gene in the LIPID MAPS Proteome Database (LMP012765). Gene ID 81727. UniProt P17256.

Synonyms: Lrbp;
Alternate names: mevalonate kinase; MK; LHR mRNA binding protein;
Map Location: chromosome:12
EC Number: 2.7.1.36;
Summary: kinase that catalyzes the ATP-dependent phosphorylation of mevalonic acid to form mevalonate 5-phosphate; involved in the cholesterol biosynthetic pathway [RGD, Feb 2006]
Catalytic Activity: ATP + (R)-mevalonate = ADP + (R)-5- phosphomevalonate.
Disease: Note=Mutation in the mevalonate kinase gene causes mevalonicaciduria.
Enzyme Regulation: Farnesyl- and geranyl-pyrophosphates are competitive inhibitors.
Function: May be a regulatory site in cholesterol biosynthetic pathway.
Pathway: Isoprenoid biosynthesis; isopentenyl diphosphate biosynthesis via mevalonate pathway; isopentenyl diphosphate from (R)-mevalonate: step 1/3.
Similarity: Belongs to the GHMP kinase family. Mevalonate kinase subfamily
Subcellular Location: Cytoplasm. Peroxisome.
Subunit: Homodimer
KEGG pathways: C5 isoprenoid biosynthesis, mevalonate pathway; Metabolic pathways; Peroxisome; Terpenoid backbone biosynthesis
GO function: ATP binding (IDA); mRNA binding (IDA); mevalonate kinase activity (IDA)
GO process: cholesterol biosynthetic process (TAS); isopentenyl diphosphate biosynthetic process, mevalonate pathway (IDA); isoprenoid biosynthetic process (IDA); isoprenoid metabolic process (TAS); negative regulation of translation (IDA); regulation of cholesterol biosynthetic process (NAS); sterol metabolic process (TAS)
GO component: cytoplasm (IDA); cytosol (IDA); peroxisome (IDA)
Domains: GHMP kinase N-terminal domain; GHMP kinase, ATP-binding, conserved site; GHMP kinase, C-terminal domain; Mevalonate kinase; Mevalonate/galactokinase; Ribosomal protein S5 domain 2-type fold; Ribosomal protein S5 domain 2-type fold, subgroup